Curated chemical-gene interactions, Comparative Toxicogenomics Database
Organism: Homo sapiens

The compound results in increased activity of protein:
- OPRM1 (PMID 32734307)

Compound: brorphine (MeSH C000713089)
